# Papillomatosis
Organism: Homo sapiens
Source: DisGeNet, disease

Members (12):
1. CCND1, CDKN1A, EGFR, ERBB2, HRAS, NQO1, ODC1, PTGS2, SOD2, SPRR1A, TGFA, TGFB1